Organism: Staphylococcus aureus (strain Mu3 / ATCC 700698)

Sub-pathway: sn-glycerol 3-phosphate from glycerol
Step 1 of 1: Glycerol kinase, gene glpK (SAHV_1290), UniProt A7X1U3, EC 2.7.1.30
  glycerol + ATP = sn-glycerol 3-phosphate + ADP + H(+) [RHEA:21644]
  Regulation: Activated by phosphorylation and inhibited by fructose 1,6-bisphosphate (FBP).
  Evidence for the pathway: by sequence model

Pathway: glycerol degradation via glycerol kinase pathway (polyol metabolism) in Staphylococcus aureus (strain Mu3 / ATCC 700698).
